MNXR143154: H3 mannosyltransferase, endoplasmic reticulum

Reaction: Dolichol phosphate, human uterine homolog (MNXM1107956) + 10 Trimannosyl-glucosaminyl-acylphosphatidylinositol (H4) (MNXM7842) = Dolichyl phosphate D-mannose (MNXM2667) + 10 Dimannosyl-glucosaminyl-acylphosphatidylinositol (H3) (MNXM6251)
Not balanced or not checked.

The same reaction in each source database:
- BiGG H3MTer_U (H3 mannosyltransferase, endoplasmic reticulum): H+ + 0.1 Dolichol phosphate, human uterine homolog + Trimannosyl-glucosaminyl-acylphosphatidylinositol (H4) = 0.1 Dolichyl phosphate D-mannose, human uterine homolog + Dimannosyl-glucosaminyl-acylphosphatidylinositol (H3)
